# DTHD1
Organism: Homo sapiens
Identifier: Q6ZMT9
Protein name: Death domain-containing protein 1

Regulation collected from pathway and interaction resources:
1. FOXP3 (Forkhead box protein P3) regulates transcription of DTHD1 [HTRIdb; PMID 20554955]